Reaction: Reduced acceptor (MNXM1102419) + 3-methyl-2-butenal (MNXM1359) + adenine (MNXM168) = N(6)-dimethylallyladenine (MNXM727256) + Acceptor (MNXM8975) + H2O (WATER)
Not balanced or not checked.
Compounds:
- Reduced acceptor (MNXM1102419; keggC:C00030)
- 3-methyl-2-butenal (MNXM1359; chebi:15825), C5H8O, charge 0, SMILES CC(C)=CC=O
- adenine (MNXM168; chebi:16708), C5H5N5, charge 0, SMILES NC1=C2N=CNC2=NC=N1
- N(6)-dimethylallyladenine (MNXM727256; chebi:17660), C10H13N5, charge 0, SMILES CC(C)=CCNC1=C2N=CNC2=NC=N1
- Acceptor (MNXM8975; keggC:C00028)
- H2O (WATER; mnx:WATER), H2O, charge 0, SMILES [H]O[H]

The same reaction in each source database:
- KEGG: N6-(Delta2-Isopentenyl)-adenine + H2O + Acceptor <=> Adenine + 3-Methyl-2-butenal + Reduced acceptor

Names: N6-dimethylallyladenine:(acceptor) oxidoreductase; cytokinin dehydrogenase
EC numbers: 1.5.99.12 (cytokinin dehydrogenase)
Source identifiers: KEGG R05708
MetaNetX MNXR189185
